# Nr4a1, nuclear receptor subfamily 4, group A, member 1 (Rattus norvegicus)

Lipid-related gene in the LIPID MAPS Proteome Database (LMP012746). Gene ID 79240. UniProt P22829.

Synonyms: HMR; Nur77; Ngfi-b;
Alternate names: nuclear receptor subfamily 4 group A member 1; Orphan nuclear receptor HMR; nerve growth factor induced protein I-B; nerve growth factor-induced protein I-B; immediate early gene transcription factor NGFI-B;
Map Location: 7q36
Summary: putative ligand-dependent transcriptional activator [RGD, Feb 2006]
Function: Orphan nuclear receptor. May act concomitantly with NURR1 in regulating the expression of delayed-early genes during liver regeneration. Binds the NGFI-B response element (NBRE) 5'- AAAAGGTCA-3'. May inhibit NF-kappa-B transactivation of IL2. Participates in energy homeostasis by sequestrating the kinase STK11 in the nucleus, thereby attenuating cytoplasmic AMPK activation (By similarity)
Induction: By nerve growth factor and during liver regeneration.
Ptm: Acetylated by p300/CBP, acetylation increases stability. Deacetylated by HDAC1 (By similarity)
Ptm: Phosphorylated at Ser-350 by RPS6KA1 and RPS6KA3 in response to mitogenic or stress stimuli (By similarity). Phosphorylation of Ser-350 results in decrease in NBRE binding while phosphorylation of Ser-340 has little effect on it. {ECO:0000250, ECO:0000269 PubMed:8227042}.
Similarity: Belongs to the nuclear hormone receptor family. NR4 subfamily
Similarity: Contains 1 nuclear receptor DNA-binding domain
Subcellular Location: Cytoplasm . Nucleus.
Subunit: Interacts with GADD45GIP1. Interacts with STK11 (By similarity). Binds DNA as a monomer. {ECO:0000250, ECO:0000269 PubMed:10331876}.
Tissue Specificity: Expressed in lung, brain and superior cervical ganglia. High levels are seen in the adrenal tissue.
KEGG pathways: MAPK signaling pathway; PI3K-Akt signaling pathway
Reactome pathways: Adaptive Immune System; AKT phosphorylates targets in the nucleus; Constitutive PI3K/AKT Signaling in Cancer; DAP12 interactions; DAP12 signaling; Disease; Downstream signaling events of B Cell Receptor (BCR); Downstream signaling of activated FGFR; Downstream signal transduction; Fc epsilon receptor (FCERI) signaling; GAB1 signalosome; Gene Expression; Generic Transcription Pathway; Immune System; Innate Immune System; NGF signalling via TRKA from the plasma membrane; Nuclear Receptor transcription pathway; PI3K/AKT activation; PI3K/AKT Signaling in Cancer; PI-3K cascade; PI3K events in ERBB2 signaling; PI3K events in ERBB4 signaling; PIP3 activates AKT signaling; Role of LAT2/NTAL/LAB on calcium mobilization; Signaling by EGFR; Signaling by EGFR in Cancer; Signaling by ERBB2; Signaling by ERBB4; Signaling by FGFR; Signaling by FGFR in disease; Signaling by PDGF; Signaling by SCF-KIT; Signaling by the B Cell Receptor (BCR); Signalling by NGF; Signal Transduction
GO function: ligand-activated sequence-specific DNA binding RNA polymerase II transcription factor activity (IEA); RNA polymerase II core promoter proximal region sequence-specific DNA binding (IEA); RNA polymerase II core promoter proximal region sequence-specific DNA binding transcription factor activity involved in positive regulation of transcription (IEA); steroid hormone receptor activity (IEA); zinc ion binding (IEA)
GO process: cell migration involved in sprouting angiogenesis (IEA); cellular response to fibroblast growth factor stimulus (IEA); cellular response to vascular endothelial growth factor stimulus (IEA); endothelial cell chemotaxis (IEA); negative regulation of cysteine-type endopeptidase activity involved in apoptotic process (IEA); positive regulation of apoptotic process (IEA); positive regulation of endothelial cell proliferation (IEA); skeletal muscle cell differentiation (IEA)
GO component: cytoplasm (IEA); nucleus (IDA); transcription factor complex (IEA)
Domains: Nuc_orp_HMR_rcpt; Nuc_orph_rcpt; Nuclear hormone receptor, ligand-binding; Nuclear hormone receptor, ligand-binding, core; Steroid hormone receptor; Zinc finger, NHR/GATA-type; Zinc finger, nuclear hormone receptor-type